EC 2.3.1.48: histone acetyltransferase (BRENDA) (part 7 of 26)

Substrates and products (continued):
- histone H4 + acetyl-CoA -> acetyl-histone H4 + CoA (acetylation at Lys5 and Lys12, acetylation by Hat1 requires positively charged amino acids at positions 8 and 16 of the H4 tail); Schizosaccharomyces pombe [Benson 2007]
- histone H4 + acetyl-CoA -> acetyl-histone H4 + CoA (acetylation at Lys8, NCOAT has the ability to directly associate with both an acetylated and unacetylated histone H4 tail in vitro without tequiring acetyl-lysine contacts, binding and interaction mechanism, overview); Mus musculus [Toleman 2006]
- histone H4 + acetyl-CoA -> acetyl-histone H4 + CoA (acetylation of Lys5, Lys8, and Lys12); Homo sapiens, Drosophila melanogaster [Stimson 2005, Ciurciu 2006]
- histone H4 + acetyl-CoA -> acetyl-histone H4 + CoA (acetylation of the tail of the histone, the enzyme is organized in the NuA4 subcomplex acting on the nucleosome, overview); Saccharomyces cerevisiae [Barrios 2007]
- histone H4 N-terminal peptide + acetyl-CoA -> acetyl-histone H4 N-terminal peptide + CoA (N-terminal peptide of histone H4 of different length and sequence, prepared in HeLa cell extract, overview, acetylation by Hat1 requires positively charged amino acids at positions 8 and 16 of the H4 tail, substituting glutamine for lysine at Lys8 and Lys16 dramatically reduces the ability of yHat1p to acetylate the H4 tail peptide, phosphorylation of Ser1 also reduces the acetylation of H4 peptides); Schizosaccharomyces pombe [Benson 2007]
- isoform 1 of DNA polymerase zeta catalytic subunit + 4-pentynoyl-CoA -> ?; Saccharomyces cerevisiae [Yang 2011]
- isoform 1 of transcription factor BTF3 + 4-pentynoyl-CoA -> ?; Saccharomyces cerevisiae [Yang 2011]
- isoform 2 of protein SET + 4-pentynoyl-CoA -> ?; Saccharomyces cerevisiae [Yang 2011]
- isoform long of antigen KI-67 + 4-pentynoyl-CoA -> ?; Saccharomyces cerevisiae [Yang 2011]
- NuA4 targets histone and nonhistone proteins Saccharomyces cerevisiae ? NuA4 targets histone and nonhistone proteins; products: (not stated); Saccharomyces cerevisiae BY4741 [Dacquay 2017]
- nucleolin + 4-pentynoyl-CoA -> ?; Saccharomyces cerevisiae [Yang 2011]
- piccoloNuA4 peptide + propionyl-CoA -> propionyl-piccoloNuA4 peptide + CoA; Saccharomyces cerevisiae [Berndsen 2007]
- promyelotic leukemia zinc finger gene + acetyl-CoA -> acetylated promyelotic leukemia zinc finger gene + CoA (i.e. PLZF, a direct and specific substrate of the p300 HAT, no activity with the substrate deletion mutant lacking zinc fingers 6 to 9); Homo sapiens [Guidez 2005]
- screening of interacting proteins for substrate identification, testing of more than four hundred proteins, KAT substrate enrichment with biotin-streptavidin pulldown and semiquantitative LC-MS/MS studies, overview. The proteins are either p300- or GCN5-unique or shared by the two KATs. 3-Azidopropionyl CoA (3AZ-CoA) is applied as a bioorthogonal surrogate of acetyl-, propionyl- and butyryl-CoA for KAT substrate identification, method overview. Comparison of the substrate profiles of p300 and GCN5, different acetyl-CoA surrogates and histone peptide H3-20 or H4-20 (the first 20 amino acids from the N-terminus of histone H3 or H4) are used as substrates. 3AZ-CoA is a sensitive and specific probe for both p300 and GCN5-T612G with comparable or even stronger activity than Ac-CoA. Substrate validations; products: (not stated); Homo sapiens [Han 2017]

Cofactors:
- 3-azidopropionyl-CoA; Homo sapiens [Han 2017]
- 4-pentynoyl-CoA; Homo sapiens [Han 2017]
- 5-hexynoyl-CoA; Homo sapiens [Han 2017]
- 5-hexynoyl-CoA a poor surrogate for acetyl-CoA with p300; Homo sapiens [Han 2017]
- 6-heptynoyl-CoA; Homo sapiens [Han 2017]
- 6-heptynoyl-CoA a poor surrogate for acetyl-CoA with p300; Homo sapiens [Han 2017]
- acetyl-CoA; Rattus norvegicus, Saccharomyces cerevisiae, Mus musculus, Homo sapiens, Schizosaccharomyces pombe, Drosophila melanogaster, Arabidopsis thaliana, Gallus gallus, Tetrahymena thermophila, Tetrahymena sp., Vitis vinifera, Candida albicans, Mammalia, Toxoplasma gondii, Human immunodeficiency virus 1, Pseudomonas aeruginosa, Ictidomys tridecemlineatus, Bacillus subtilis [Park 2005, Berndsen 2007, Bardag-Gorce 2007, Toleman 2006, Karanam 2006, Benson 2007, Mai 2006, Mantelingu 2007, Barrios 2007, Stimson 2005, Hilton 2005, Guidez 2005, Huang 2005, Ciurciu 2006, Deng 2007, Sun 2005, Barman 2008, Achour 2009, Dmitriev 2008, Voss 2009, Voloshchuk 2009, Dekker 2009, Perez-Campo 2009, Li 2010, Katsumoto 2008]
- acetyl-CoA; further papers [Kim 2009a, Berndsen 2008, Yang 2010, Ghizzoni 2009, Poveda 2008, Leemhuis 2008, Iizuka 2009, Miotto 2008, Decker 2008, Karukurichi 2010, Chen 2008, Cai 2009, Fillingham 2008, Guelman 2009, Aquea 2010, Kim 2009b, Lopes da Rosa 2010, Calao 2008, Jeffers 2016a, Simo-Riudalbas 2015, Yang 2014, Wapenaar 2015, Chen 2013, Stilger 2013, Fuellgrabe 2013]
- acetyl-CoA; further papers [Wang 2014, Han 2017, Shrimp 2016, Jeffers 2016b, Ouyang 2019, Shin 2017, Liu 2019a, Wang 2017, Lan 2020, Fiorentino 2018, Dacquay 2017, Rouble 2018, Vo 2020, Lu Vo 2017, Carabetta 2019, Deng 2016]

Metals and ions:
- addition of Mg2+ and Mn2+ has no effect on activity; Bos taurus [Libby 1978]
- the enzyme does not bind Zn2+; Mus musculus [Toleman 2006]
- Ca2+ (Ca2+ required at low concentration (5 mM), inhibition at 10-20 mM); Rattus norvegicus [Wiktorowicz 1982]
- Mg2+; Saccharomyces cerevisiae [Fillingham 2008]
- Mg2+ (Mg2+ required at low concentration (5 mM), inhibition at 10-20 mM); Rattus norvegicus [Wiktorowicz 1982]
- NaCl; Saccharomyces cerevisiae [Travis 1984]
- NaCl (10 mM: 100% activity, 100 mM: 50% of activity maximum, 250 mM: less than 10% of activity maximum); Bos taurus [Bohm 1980]
- NaCl (7fold decrease in activity between 0.15 and 1 M); Saccharomyces cerevisiae [Tanner 2000b]

Activators (+):
- CBP is activated by phosphorylation at Ser1382 and Ser1386; Mammalia [Calao 2008]
- DNA damage induces the rapid acetylation of ATM by Tip60; Homo sapiens [Sun 2005]
- HATs form multisubunit complexes, and HAT interacting partners appear to regulate HAT activity by altering substrate specificity, targeting to specific loci, enhancing acetyltransferase activity, restricting access of non-target proteins, and coordinating the multiple enzyme activities of the complex; Homo sapiens [Berndsen 2008]
- HBO1 interacts both with transcriptional activator proteins and with MCM2 and ORC1; Homo sapiens [Miotto 2008]
- Hat1 and Hat2, but not Hif1, of the HAT-B complex are required for the Lys12/Lys5-specific acetylation and for histone H4 binding; Saccharomyces cerevisiae [Poveda 2008]
- Rtt109 has a low catalytic efficiency in isolation, but it is much more active when associated with the histone chaperones Asf1 and Vps75. The two chaperones also determine substrate specificity, with the preferred substrate being H3K56 when Rtt109 is associated with Asf1, whereas H3K9 and H3K23 are acetylated when in complex with Vps75; Saccharomyces cerevisiae [Fiorentino 2018]
- coexpression of HBO1 and Jade-1 increases histone acetylation and MCM complex loading, loading, whereas overexpression of HBO1 alone does not; Homo sapiens [Miotto 2010]
- no activation by 3-chloro-2-trifluoromethyl benzamide and 2-chloro-3-trifluoromethyl benzamide; Homo sapiens [Mantelingu 2007]
- partial loop deletion or autoacetylation of up to 17 sites in p300 HAT leads to an increase in catalytic activity by 4-10fold; Homo sapiens [Karukurichi 2010]
- phosphorylation of histone H3 enhances Gcn5 enzyme activity; Saccharomyces cerevisiae [Langer 2001]
- protein factors such as E1A and Nap1 can modulate p300/CBP HAT activity. Rtt109 requires a histone chaperone for efficient catalysis. HATs form multisubunit complexes, and HAT interacting partners appear to regulate HAT activity by altering substrate specificity, targeting to specific loci, enhancing acetyltransferase activity, restricting access of non-target proteins, and coordinating the multiple enzyme activities of the complex; Saccharomyces cerevisiae [Berndsen 2008]
- requires free SH-groups; Artemia salina [Cano 1979]
- (3E,5E)-1-ethyl-3,5-bis[(4-hydroxy-3-nitrophenyl)methylidene]piperidin-4-one (128% activity at 0.1 mM); Homo sapiens [Madia 2017]
- (3E,5E)-3,5-bis[(3,4-dihydroxyphenyl)methylidene]piperidin-4-one (114% activity at 0.1 mM); Homo sapiens [Madia 2017]
- 2-chloro-4-trifluoromethyl benzamide (activates the enzyme, the relative position of the -CF3 and -Cl is crucial for p300 HAT activity enhancement, overview); Homo sapiens [Mantelingu 2007]
- 2-dodecylmalonate (compound induces hyperacetylation of specific lysine residues of histone H3, in particular residues K9 and K18, and raises the level of pan-acetylated H4. Compound inhibits the acetylation of all the other H3 and H4 lysines, with the exception of residue K8Ac of histone H4); Homo sapiens [Milite 2011]
- 4-chloro-2-trifluoromethyl benzamide (activates the enzyme, the relative position of the -CF3 and -Cl is crucial for p300 HAT activity enhancement, overview); Homo sapiens [Mantelingu 2007]
- [(3E,5E)-3,5-bis[(3,4-dihydroxyphenyl)methylidene]-4-oxocyclohexyl]acetic acid (128% activity at 0.1 mM); Homo sapiens [Madia 2017]
- Asf1; Saccharomyces cerevisiae [Fiorentino 2018]
- Asf1 (a histone chaperone that activates the enzyme); Saccharomyces cerevisiae [Fillingham 2008]
- bleomycin (activation of the ATM-associated enzyme by bleomycin, the free, non-ATM-associated, Tip60 activity is not activated by bleomycin); Homo sapiens [Sun 2005]
- bombesin induces p300 expression 2fold, as part of the Src and PKCdelta pathways, a neutral endopeptidase, which degrades bombesin, or bombesin receptor antagonists, or p300 siRNA block bombesin-induced p300 HAT activity, overview; Homo sapiens [Gong 2006]
- BRPF2 (a short N-terminal region of BRPF2 (residues 31-80) is sufficient for binding to the enzyme and can potentiate its activity toward [histone H3]-L-lysine14); Homo sapiens [Tao 2017]
- BRPF2 (i.e. BRD1, BRPF2 is a cofactor directing HBO1 binding to the histone and binds to HBO1 in a cervical-loop structure proximity to the MYST domain to facilitate histone binding); Homo sapiens [Lan 2020]
- BRPF2 (i.e. BRD1, BRPF2 is a cofactor directing HBO1 binding to the histone and binds to HBO1 in a cervical-loop structure proximity to the MYST domain to facilitate histone binding. BRPF2 binds to HBO1 on the hinge connecting the NTD and MYST domain, thus it is reasonable to develop BRPF2-mimic peptides or molecules for disrupting HBO1-BRPF2 interaction andsubsequently prevent the binding of HBO1 to chromatin); Mus musculus [Lan 2020]
- cAMP (Pat is a cAMP-regulated protein lysine acetyltransferase, that contains an additional nucleotide-binding domain that is structurally similar to the cAMP responsive region of protein kinase A, and inhibits acetyltransferase activity until cAMP is bound); Mycobacterium tuberculosis [Rittershaus 2018]
- CDT1 (licensing factor Cdt1 stabilizes HBO1 at origins. HBO1 directly interacts with Cdt1, and it enhances Cdt1-dependent rereplication); Homo sapiens [Miotto 2008]
- diethyl 2-pentadecylidenemalonate (compound induces hyperacetylation of specific lysine residues of histone H3, in particular residues K9 and K18, and raises the level of pan-acetylated H4); Homo sapiens [Milite 2011]
- dimethyl-arginine 3-histone H4 (dimethyl H4R3 provides a binding surface for PCAF and directly enhances histone H3 and H4 acetylation in vitro); Mus musculus [Li 2010]
- dithiothreitol (10 mM: stimulation, 100 mM: inhibition); Rattus norvegicus [Wiktorowicz 1982]
- DNA (enzyme form A activated by low concentration, enzyme form B inhibited); Saccharomyces cerevisiae [Lopez-Rodas 1985]
- E2F1 (the transcription factor associates with and recruits GCN5 to sites of DNA damage. E2F1 is required for the GCN5-mediated regulation of lung cancer cell growth and for theG1/S transition. Cyclin D1 and cyclin E1 are downstream targets of E2F1. GCN5 is enriched at the E2F1-binding site of the cyclin D1, cyclin E1, or E2F1 promoters); Homo sapiens [Chen 2013]
- ethanol (ethanol induces the enzyme expression in the liver and activates the enzyme at specific lysine residues, e.g. Lys9 or Lys14, mechanisms of ethanol-induced histone H3 acetylation, overview); Rattus norvegicus [Park 2005]
- ethanol (induces and activates the enzyme and histone acetylation); Rattus norvegicus [Bardag-Gorce 2007]
- IKKalpha (after cytokine stimulation, IKKalpha also phosphorylates CBP at Ser1382 and Ser1386, thus enhancing CBP-binding affinity for p65 and CBP HAT activity and, consequently, histone H3 acetylation); Mammalia [Calao 2008]
- laminar shear stress (laminar shear stress stimulates acetylation of histones 3 and 4 at the region of the eNOS promoter SSRE and extends 3' toward the eNOS coding region. Laminar shear stress induces p300 binding to p65 and leads to increase of p300 histone acetyltransferase activity by 2.5fold and to increase of acetylation of p65, but not of p50 acetylation, overview); Homo sapiens [Chen 2008]
- LoCAM (i.e. SPV106, 137% activation at 0.05 mM); Homo sapiens [Fiorentino 2018]
- membrane transporter (for acetyl-CoA and acetyltransferase from cytosol into lumen of the ER/ER Golgi intermediate compartment); Homo sapiens [Ko 2009]
- methylated histone (stimulates interaction of NuA4 complex with histone); Saccharomyces cerevisiae [Ginsburg 2009]
- NuA4 (cooperation with the NuA4 complex to enhance its functions but independent contribution to acetylation); Saccharomyces cerevisiae [Ginsburg 2009]
- p65 (p65-associated HAT activity. TNFalpha-dependent phosphorylation of p65 at either Ser276 or Ser536 increases its interaction with p300 and its subsequent acetylation at Lys310 of the NFkappaB subunit, indicating that p65 phosphorylation regulates subsequent acetylation); Mammalia [Calao 2008]
- SAGA (cooperation with the Gcn5 complex to enhance its functions but independent contribution to acetylation); Saccharomyces cerevisiae [Ginsburg 2009]
- Sas4 (absolutely required for acetylation activity of Sas2 in SAS complex); Saccharomyces cerevisiae [Sutton 2003]
- Sas5 (stimulates acetylation activity of Sas2 in SAS complex); Saccharomyces cerevisiae [Sutton 2003]
- spermine activates acetylation of H3; Artemia nauplii [Estepa 1983]
- TNF-alpha; Homo sapiens [Sung 2008]
- TNF-alpha (a significant induction of NF-kB p65-associated HAT activity by TNF-alpha is demonstrated, which is attenuated by the presence of montelukast in a concentration-dependent manner); Homo sapiens [Tahan 2008]
- VPS75; Saccharomyces cerevisiae [Fiorentino 2018]
- VPS75 (Rtt109's H3-K9 acetylation activity in vitro is enhanced strongly by histone chaperone Vps75, Asf1, and Vps75 are both required for acetylation of Lys9 on H3 in vivo by Rtt109, whereas acetylation of Lys56 on H3 in vivo requires only Asf1); Saccharomyces cerevisiae [Fillingham 2008]
- VPS75 (histone chaperone, acts as activating subunit); Saccharomyces cerevisiae [Kolonko 2010]
- Vps75/Asf1 (helper proteins required by Rtt109 for full catalytic activity. Stimulation of Rtt109 activity by Vps75 results in 50fold increase of the kcat value with unaltered Km); Saccharomyces cerevisiae [Berndsen 2008]
- Yng2/Epl1 (helper proteins required by Esa1 for full catalytic activity. Esa1 minimally requires Yng2 and Epl1 for full catalytic activity and nucleosome recognition); Saccharomyces cerevisiae [Berndsen 2008]

References:
[Libby 1978] Libby, P.R. Calf liver nuclear N-acetyltransferases. Purification and properties of two enzymes with both spermidine acetyltransferase and histone acetyltransferase activities (1978), J. Biol. Chem., 253, 233-237.
[Lopez-Rodas 1985] Lopez-Rodas, G.; Perez-Ortin, J.E.; Tordera, V.; Salvador, M.L.; Franco, L. Partial purification and properties of two histone acetyltransferases from the yeast, Saccharomyces cerevisiae (1985), Arch. Biochem. Biophys., 239, 184-190.
[Travis 1984] Travis, G.H.; Colavito-Shepanski, M.; Grunstein, M. Extensive purification and characterization of chromatin-bound histone acetyltransferase from Saccharomyces cerevisiae (1984), J. Biol. Chem., 259, 14406-14412.
[Wiktorowicz 1982] Wiktorowicz, J.E.; Bonner, J. Studies on histone acetyltransferase. Partial purification and basic properties (1982), J. Biol. Chem., 257, 12893-12900.
[Estepa 1983] Estepa, I.; Pestana, A. Isolation and partial characterization of three histone-specific acetyltransferases from Artemia (1983), Eur. J. Biochem., 132, 249-254.
[Bohm 1980] Bohm, J.; Schlaeger, E.J.; Knippers, R. Acetylation of nucleosomal histones in vitro (1980), Eur. J. Biochem., 112, 353-362.
[Cano 1979] Cano, A.; Pestana, A. Purification and properties of a histone acetyltransferase from Artemia salina, highly efficient with H1 histone (1979), Eur. J. Biochem., 97, 65-72.
[Tanner 2000b] Tanner, K.G.; Langer, M.R.; Kim, Y.; Denu, J.M. Kinetic mechanism of the histone acetyltransferase GCN5 from yeast (2000), J. Biol. Chem., 275, 22048-22055.
[Langer 2001] Langer, M.R.; Tanner, K.G.; Denu, J.M. Mutational analysis of conserved residues in the GCN5 family of histone acetyltransferases (2001), J. Biol. Chem., 276, 31321-31331.
[Sutton 2003] Sutton, A.; Shia, W.J.; Band, D.; Kaufman, P.D.; Osada, S.; Workman, J.L.; Sternglanz, R. Sas4 and Sas5 are required for the histone acetyltransferase activity of Sas2 in the SAS complex (2003), J. Biol. Chem., 278, 16887-16892.
[Park 2005] Park, P.H.; Lim, R.W.; Shukla, S.D. Involvement of histone acetyltransferase (HAT) in ethanol-induced acetylation of histone H3 in hepatocytes: potential mechanism for gene expression (2005), Am. J. Physiol. Gastrointest. Liver Physiol., 289, G1124-G1136.
[Berndsen 2007] Berndsen, C.E.; Albaugh, B.N.; Tan, S.; Denu, J.M. Catalytic mechanism of a MYST family histone acetyltransferase (2007), Biochemistry, 46, 623-629.
[Bardag-Gorce 2007] Bardag-Gorce, F.; French, B.A.; Joyce, M.; Baires, M.; Montgomery, R.O.; Li, J.; French, S. Histone acetyltransferase p300 modulates gene expression in an epigenetic manner at high blood alcohol levels (2007), Exp. Mol. Pathol., 82, 197-202.
[Toleman 2006] Toleman, C.A.; Paterson, A.J.; Kudlow, J.E. The histone acetyltransferase NCOAT contains a zinc finger-like motif involved in substrate recognition (2006), J. Biol. Chem., 281, 3918-3925.
[Karanam 2006] Karanam, B.; Jiang, L.; Wang, L.; Kelleher, N.L.; Cole, P.A. Kinetic and mass spectrometric analysis of p300 histone acetyltransferase domain autoacetylation (2006), J. Biol. Chem., 281, 40292-40301.
[Benson 2007] Benson, L.J.; Phillips, J.A.; Gu, Y.; Parthun, M.R.; Hoffman, C.S.; Annunziato, A.T. Properties of the type B histone acetyltransferase Hat1: H4 tail interaction, site preference, and involvement in DNA repair (2007), J. Biol. Chem., 282, 836-842.
[Mai 2006] Mai, A.; Rotili, D.; Tarantino, D.; Ornaghi, P.; Tosi, F.; Vicidomini, C.; Sbardella, G.; Nebbioso, A.; Miceli, M.; Altucci, L.; Filetici, P. Small-molecule inhibitors of histone acetyltransferase activity: identification and biological properties (2006), J. Med. Chem., 49, 6897-6907.
[Mantelingu 2007] Mantelingu, K.; Kishore, A.H.; Balasubramanyam, K.; Kumar, G.V.; Altaf, M.; Swamy, S.N.; Selvi, R.; Das, C.; Narayana, C.; Rangappa, K.S.; Kundu, T.K. Activation of p300 histone acetyltransferase by small molecules altering enzyme structure: probed by surface-enhanced Raman spectroscopy (2007), J. Phys. Chem. B, 111, 4527-4534.
[Barrios 2007] Barrios, A.; Selleck, W.; Hnatkovich, B.; Kramer, R.; Sermwittayawong, D.; Tan, S. Expression and purification of recombinant yeast Ada2/Ada3/Gcn5 and Piccolo NuA4 histone acetyltransferase complexes (2007), Methods, 41, 271-277.
[Stimson 2005] Stimson, L.; Rowlands, M.G.; Newbatt, Y.M.; Smith, N.F.; Raynaud, F.I.; Rogers, P.; Bavetsias, V.; Gorsuch, S.; Jarman, M.; Bannister, A.; Kouzarides, T.; McDonald, E.; Workman, P.; Aherne, G.W. Isothiazolones as inhibitors of PCAF and p300 histone acetyltransferase activity (2005), Mol. Cancer Ther., 4, 1521-1532.
[Hilton 2005] Hilton, T.L.; Li, Y.; Dunphy, E.L.; Wang, E.H. TAF1 histone acetyltransferase activity in Sp1 activation of the cyclin D1 promoter (2005), Mol. Cell. Biol., 25, 4321-4332.
[Guidez 2005] Guidez, F.; Howell, L.; Isalan, M.; Cebrat, M.; Alani, R.M.; Ivins, S.; Hormaeche, I.; McConnell, M.J.; Pierce, S.; Cole, P.A.; Licht, J.; Zelent, A. Histone acetyltransferase activity of p300 is required for transcriptional repression by the promyelocytic leukemia zinc finger protein (2005), Mol. Cell. Biol., 25, 5552-5566.
[Huang 2005] Huang, W.C.; Chen, C.C. Akt phosphorylation of p300 at Ser-1834 is essential for its histone acetyltransferase and transcriptional activity (2005), Mol. Cell. Biol., 25, 6592-6602.
[Ciurciu 2006] Ciurciu, A.; Komonyi, O.; Pankotai, T.; Boros, I.M. The Drosophila histone acetyltransferase Gcn5 and transcriptional adaptor Ada2a are involved in nucleosomal histone H4 acetylation (2006), Mol. Cell. Biol., 26, 9413-9423.
[Gong 2006] Gong, J.; Zhu, J.; Goodman, O.B.; Pestell, R.G.; Schlegel, P.N.; Nanus, D.M.; Shen, R. Activation of p300 histone acetyltransferase activity and acetylation of the androgen receptor by bombesin in prostate cancer cells (2006), Oncogene, 25, 2011-2021.
[Deng 2007] Deng, W.; Liu, C.; Pei, Y.; Deng, X.; Niu, L.; Cao, X. Involvement of the histone acetyltransferase AtHAC1 in the regulation of flowering time via repression of flowering locus C in Arabidopsis (2007), Plant Physiol., 143, 1660-1668.
[Sun 2005] Sun, Y.; Jiang, X.; Chen, S.; Fernandes, N.; Price, B.D. A role for the Tip60 histone acetyltransferase in the acetylation and activation of ATM (2005), Proc. Natl. Acad. Sci. USA, 102, 13182-13187.
[Sung 2008] Sung, B.; Pandey, M.K.; Ahn, K.S.; Yi, T.; Chaturvedi, M.M.; Liu, M.; Aggarwal, B.B. Anacardic acid (6-nonadecyl salicylic acid), an inhibitor of histone acetyltransferase, suppresses expression of nuclear factor-kappaB-regulated gene products involved in cell survival, proliferation, invasion, and inflammation through inhibition of the i (2008), Blood, 111, 4880-4891.
[Tahan 2008] Tahan, F.; Jazrawi, E.; Moodley, T.; Rovati, G.E.; Adcock, I.M. Montelukast inhibits tumour necrosis factor-alpha-mediated interleukin-8 expression through inhibition of nuclear factor-kappaB p65-associated histone acetyltransferase activity (2008), Clin. Exp. Allergy, 38, 805-811.
[Barman 2008] Barman, H.K.; Takami, Y.; Nishijima, H.; Shibahara, K.; Sanematsu, F.; Nakayama, T. Histone acetyltransferase-1 regulates integrity of cytosolic histone H3-H4 containing complex (2008), Biochem. Biophys. Res. Commun., 373, 624-630.
[Achour 2009] Achour, M.; Fuhrmann, G.; Alhosin, M.; Ronde, P.; Chataigneau, T.; Mousli, M.; Schini-Kerth, V.B.; Bronner, C. UHRF1 recruits the histone acetyltransferase Tip60 and controls its expression and activity (2009), Biochem. Biophys. Res. Commun., 390, 523-528.
[Dmitriev 2008] Dmitriev, R.I.; Shakhparonov, M.I.; Pestov, N.B. Structure and function of MYST1 histone acetyltransferase in the interactome of animal cells (2008), Biochemistry (Moscow), 73, 839-852.
[Voss 2009] Voss, A.K.; Thomas, T. MYST family histone acetyltransferases take center stage in stem cells and development (2009), Bioessays, 31, 1050-1061.
[Voloshchuk 2009] Voloshchuk, N.; Zhu, A.Y.; Snydacker, D.; Montclare, J.K. Positional effects of monofluorinated phenylalanines on histone acetyltransferase stability and activity (2009), Bioorg. Med. Chem. Lett., 19, 5449-5451.
[Dekker 2009] Dekker, F.J.; Ghizzoni, M.; van der Meer, N.; Wisastra, R.; Haisma, H.J. Inhibition of the PCAF histone acetyl transferase and cell proliferation by isothiazolones (2009), Bioorg. Med. Chem., 17, 460-466.
[Perez-Campo 2009] Perez-Campo, F.M.; Borrow, J.; Kouskoff, V.; Lacaud, G. The histone acetyl transferase activity of monocytic leukemia zinc finger is critical for the proliferation of hematopoietic precursors (2009), Blood, 113, 4866-4874.
[Li 2010] Li, X.; Hu, X.; Patel, B.; Zhou, Z.; Liang, S.; Ybarra, R.; Qiu, Y.; Felsenfeld, G.; Bungert, J.; Huang, S. H4R3 methylation facilitates beta-globin transcription by regulating histone acetyltransferase binding and H3 acetylation (2010), Blood, 115, 2028-2037.
[Katsumoto 2008] Katsumoto, T.; Yoshida, N.; Kitabayashi, I. Roles of the histone acetyltransferase monocytic leukemia zinc finger protein in normal and malignant hematopoiesis (2008), Cancer Sci., 99, 1523-1527.
[Kim 2009a] Kim, W.; Benhamed, M.; Servet, C.; Latrasse, D.; Zhang, W.; Delarue, M.; Zhou, D.X. Histone acetyltransferase GCN5 interferes with the miRNA pathway in Arabidopsis (2009), Cell Res., 19, 899-909.
[Berndsen 2008] Berndsen, C.E.; Denu, J.M. Catalysis and substrate selection by histone/protein lysine acetyltransferases (2008), Curr. Opin. Struct. Biol., 18, 682-689.
[Yang 2010] Yang, J.H.; Freudenreich, C.H. The Rtt109 histone acetyltransferase facilitates error-free replication to prevent CAG/CTG repeat contractions (2010), DNA Repair, 9, 414-420.
[Ghizzoni 2009] Ghizzoni, M.; Haisma, H.J.; Dekker, F.J. Reactivity of isothiazolones and isothiazolone-1-oxides in the inhibition of the PCAF histone acetyltransferase (2009), Eur. J. Med. Chem., 44, 4855-4861.
[Poveda 2008] Poveda, A.; Sendra, R. Site specificity of yeast histone acetyltransferase B complex in vivo (2008), FEBS J., 275, 2122-2136.
[Leemhuis 2008] Leemhuis, H.; Nightingale, K.P.; Hollfelder, F. Directed evolution of a histone acetyltransferase - enhancing thermostability, whilst maintaining catalytic activity and substrate specificity (2008), FEBS J., 275, 5635-5647.
[Iizuka 2009] Iizuka, M.; Takahashi, Y.; Mizzen, C.A.; Cook, R.G.; Fujita, M.; Allis, C.D.; Frierson, H.F.; Fukusato, T.; Smith, M.M. Histone acetyltransferase Hbo1: catalytic activity, cellular abundance, and links to primary cancers (2009), Gene, 436, 108-114.
[Miotto 2008] Miotto, B.; Struhl, K. HBO1 histone acetylase is a coactivator of the replication licensing factor Cdt1 (2008), Genes Dev., 22, 2633-2638.
[Decker 2008] Decker, P.V.; Yu, D.Y.; Iizuka, M.; Qiu, Q.; Smith, M.M. Catalytic-site mutations in the MYST family histone acetyltransferase Esa1 (2008), Genetics, 178, 1209-1220.
[Karukurichi 2010] Karukurichi, K.R.; Wang, L.; Uzasci, L.; Manlandro, C.M.; Wang, Q.; Cole, P.A. Analysis of p300/CBP histone acetyltransferase regulation using circular permutation and semisynthesis (2010), J. Am. Chem. Soc., 132, 1222-1223.
[Chen 2008] Chen, W.; Bacanamwo, M.; Harrison, D.G. Activation of p300 histone acetyltransferase activity is an early endothelial response to laminar shear stress and is essential for stimulation of endothelial nitric-oxide synthase mRNA transcription (2008), J. Biol. Chem., 283, 16293-16298.
[Ko 2009] Ko, M.H.; Puglielli, L. Two endoplasmic reticulum (ER)/ER intermediate compartment-based lysine acetyltransferases post-translationally regulate BACE1 levels (2009), J. Biol. Chem., 284, 2482-2492.
[Cai 2009] Cai, Y.; Jin, J.; Swanson, S.K.; Cole, M.D.; Choi, S.H.; Florens, L.; Washburn, M.P.; Conaway, J.W.; Conaway, R.C. Subunit composition and substrate specificity of a MOF-containing histone acetyltransferase distinct from the male-specific lethal (MSL) complex (2009), J. Biol. Chem., 285, 4268-4272.
[Fillingham 2008] Fillingham, J.; Recht, J.; Silva, A.C.; Suter, B.; Emili, A.; Stagljar, I.; Krogan, N.J.; Allis, C.D.; Keogh, M.C.; Greenblatt, J.F. Chaperone control of the activity and specificity of the histone H3 acetyltransferase Rtt109 (2008), Mol. Cell. Biol., 28, 4342-4353.
[Guelman 2009] Guelman, S.; Kozuka, K.; Mao, Y.; Pham, V.; Solloway, M.J.; Wang, J.; Wu, J.; Lill, J.R.; Zha, J. The double-histone-acetyltransferase complex ATAC is essential for mammalian development (2009), Mol. Cell. Biol., 29, 1176-1188.
[Ginsburg 2009] Ginsburg, D.S.; Govind, C.K.; Hinnebusch, A.G. NuA4 lysine acetyltransferase Esa1 is targeted to coding regions and stimulates transcription elongation with Gcn5 (2009), Mol. Cell. Biol., 29, 6473-6487.
[Miotto 2010] Miotto, B.; Struhl, K. HBO1 histone acetylase activity is essential for DNA replication licensing and inhibited by geminin (2010), Mol. Cell, 37, 57-66.
[Aquea 2010] Aquea, F.; Timmermann, T.; Arce-Johnson, P. Analysis of histone acetyltransferase and deacetylase families of Vitis vinifera (2010), Plant Physiol. Biochem., 48, 194-199.
[Kim 2009b] Kim, M.K.; Shin, J.M.; Eun, H.C.; Chung, J.H. The role of p300 histone acetyltransferase in UV-induced histone modifications and MMP-1 gene transcription (2009), PLoS ONE, 4, e4864.
[Lopes da Rosa 2010] Lopes da Rosa, J.; Boyartchuk, V.L.; Zhu, L.J.; Kaufman, P.D. Histone acetyltransferase Rtt109 is required for Candida albicans pathogenesis (2010), Proc. Natl. Acad. Sci. USA, 107, 1594-1599.
[Calao 2008] Calao, M.; Burny, A.; Quivy, V.; Dekoninck, A.; Van Lint, C. A pervasive role of histone acetyltransferases and deacetylases in an NF-kappaB-signaling code (2008), Trends Biochem. Sci., 33, 339-349.
[Yang 2011] Yang, Y.Y.; Yu-Ying, Y.; Grammel, M.; Markus, G.; Hang, H.C.; Howard, H.C. Identification of lysine acetyltransferase p300 substrates using 4-pentynoyl-coenzyme A and bioorthogonal proteomics (2011), Bioorg. Med. Chem. Lett., 21, 4976-4979.
[Milite 2011] Milite, C.; Castellano, S.; Benedetti, R.; Tosco, A.; Ciliberti, C.; Vicidomini, C.; Boully, L.; Franci, G.; Altucci, L.; Mai, A.; Sbardella, G. Modulation of the activity of histone acetyltransferases by long chain alkylidenemalonates (LoCAMs) (2011), Bioorg. Med. Chem., 19, 3690-3701.
[Kolonko 2010] Kolonko, E.M.; Albaugh, B.N.; Lindner, S.E.; Chen, Y.; Satyshur, K.A.; Arnold, K.M.; Kaufman, P.D.; Keck, J.L.; Denu, J.M. Catalytic activation of histone acetyltransferase Rtt109 by a histone chaperone (2010), Proc. Natl. Acad. Sci. USA, 107, 20275-20280.
[Jeffers 2016a] Jeffers, V.; Gao, H.; Checkley, L.A.; Liu, Y.; Ferdig, M.T.; Sullivan, W.J. Garcinol inhibits GCN5-mediated lysine acetyltransferase activity and prevents replication of the parasite Toxoplasma gondii (2016), Antimicrob. Agents Chemother., 60, 2164-2170.
[Simo-Riudalbas 2015] Simo-Riudalbas, L.; Perez-Salvia, M.; Setien, F.; Villanueva, A.; Moutinho, C.; Martinez-Cardus, A.; Moran, S.; Berdasco, M.; Gomez, A.; Vidal, E.; Soler, M.; Heyn, H.; Vaquero, A.; de la Torre, C.; Barcelo-Batllori, S.; Vidal, A.; Roz, L.; Pastorino, U.; Szakszon, K.; Borck, G.; Moura, C.S.; Carneiro, F.; Zondervan, I.; Savola, S.; Iwakawa, R.; Kohno, T.; Yokota, J.; Esteller, M. KAT6B is a tumor suppressor histone H3 lysine 23 acetyltransferase undergoing genomic loss in small cell lung cancer (2015), Cancer Res., 75, 3936-3945.
[Yang 2014] Yang, C.; Ngo, L.; Zheng, Y.G. Rational design of substrate-based multivalent inhibitors of the histone acetyltransferase Tip60 (2014), ChemMedChem, 9, 537-541.
[Wapenaar 2015] Wapenaar, H.; van der Wouden, P.E.; Groves, M.R.; Rotili, D.; Mai, A.; Dekker, F.J. Enzyme kinetics and inhibition of histone acetyltransferase KAT8 (2015), Eur. J. Med. Chem., 105, 289-296.
[Chen 2013] Chen, L.; Wei, T.; Si, X.; Wang, Q.; Li, Y.; Leng, Y.; Deng, A.; Chen, J.; Wang, G.; Zhu, S.; Kang, J. Lysine acetyltransferase GCN5 potentiates the growth of non-small cell lung cancer via promotion of E2F1, cyclin D1, and cyclin E1 expression (2013), J. Biol. Chem., 288, 14510-14521.
[Stilger 2013] Stilger, K.L.; Sullivan, W.J. Elongator protein 3 (Elp3) lysine acetyltransferase is a tail-anchored mitochondrial protein in Toxoplasma gondii (2013), J. Biol. Chem., 288, 25318-25329.
[Fuellgrabe 2013] Fuellgrabe, J.; Lynch-Day, M.A.; Heldring, N.; Li, W.; Struijk, R.B.; Ma, Q.; Hermanson, O.; Rosenfeld, M.G.; Klionsky, D.J.; Joseph, B. The histone H4 lysine 16 acetyltransferase hMOF regulates the outcome of autophagy (2013), Nature, 500, 468-471.
[Wang 2014] Wang, J.; Dixon, S.E.; Ting, L.M.; Liu, T.K.; Jeffers, V.; Croken, M.M.; Calloway, M.; Cannella, D.; Hakimi, M.A.; Kim, K.; Sullivan, W.J. Lysine acetyltransferase GCN5b interacts with AP2 factors and is required for Toxoplasma gondii proliferation (2014), PLoS Pathog., 10, e1003830.
[Han 2017] Han, Z.; Chou, C.W.; Yang, X.; Bartlett, M.G.; Zheng, Y.G. Profiling cellular substrates of lysine acetyltransferases GCN5 and p300 with orthogonal labeling and click chemistry (2017), ACS Chem. Biol., 12, 1547-1555 .
[Shrimp 2016] Shrimp, J.H.; Sorum, A.W.; Garlick, J.M.; Guasch, L.; Nicklaus, M.C.; Meier, J.L. Characterizing the covalent targets of a small molecule inhibitor of the lysine acetyltransferase P300 (2016), ACS Med. Chem. Lett., 7, 151-155 .
[Jeffers 2016b] Jeffers, V.; Gao, H.; Checkley, L.A.; Liu, Y.; Ferdig, M.T.; Sullivan, W.J. Garcinol inhibits GCN5-mediated lysine acetyltransferase activity and prevents replication of the parasite Toxoplasma gondii (2016), Antimicrob. Agents Chemother., 60, 2164-2170 .
[Ouyang 2019] Ouyang, C.; Mu, J.; Lu, Q.; Li, J.; Zhu, H.; Wang, Q.; Zou, M.H.; Xie, Z. Autophagic degradation of KAT2A/GCN5 promotes directional migration of vascular smooth muscle cells by reducing TUBA/alpha-tubulin acetylation (2019), Autophagy, 2019, 1-18 .
[Shin 2017] Shin, S.; Choe, J. Crystal structure of Pseudomonas aeruginosa N-acetyltransferase PA4534 (2017), Biochem. Biophys. Res. Commun., 487, 236-240 .
[Liu 2019a] Liu, Y.; Bao, C.; Wang, L.; Han, R.; Beier, U.H.; Akimova, T.; Cole, P.A.; Dent, S.Y.R.; Hancock, W.W. Complementary roles of GCN5 and PCAF in Foxp3+ T-regulatory cells (2019), Cancers (Basel), 11, 554 .
[Rittershaus 2018] Rittershaus, E.S.C.; Baek, S.H.; Krieger, I.V.; Nelson, S.J.; Cheng, Y.S.; Nambi, S.; Baker, R.E.; Leszyk, J.D.; Shaffer, S.A.; Sacchettini, J.C.; Sassetti, C.M. A lysine acetyltransferase contributes to the metabolic adaptation to hypoxia in Mycobacterium tuberculosis (2018), Cell Chem. Biol., 25, 1495-1505.e3 .
[Wang 2017] Wang, Y.; Yun, C.; Gao, B.; Xu, Y.; Zhang, Y.; Wang, Y.; Kong, Q.; Zhao, F.; Wang, C.R.; Dent, S.Y.R.; Wang, J.; Xu, X.; Li, H.B.; Fang, D. The lysine acetyltransferase GCN5 is required for iNKT cell development through EGR2 acetylation (2017), Cell Rep., 20, 600-612 .
[Lan 2020] Lan, R.; Wang, Q. Deciphering structure, function and mechanism of lysine acetyltransferase HBO1 in protein acetylation, transcription regulation, DNA replication and its oncogenic properties in cancer (2020), Cell. Mol. Life Sci., 77, 637-649 .
[Madia 2017] Madia, V.; Benedetti, R.; Barreca, M.; Ngo, L.; Pescatori, L.; Messore, A.; Pupo, G.; Saccoliti, F.; Valente, S.; Mai, A.; Scipione, L.; Zheng, Y.; Tintori, C.; Botta, M.; Cecchetti, V.; Altucci, L.; Di Santo, R.; Costi, R. Structure-activity relationships on cinnamoyl derivatives as inhibitors of p300 histone acetyltransferase (2017), ChemMedChem, 12, 1359-1368 .
[Fiorentino 2018] Fiorentino, F.; Mai, A.; Rotili, D. Lysine acetyltransferase inhibitors structure-activity relationships and potential therapeutic implications (2018), Future Med. Chem., 10, 1067-1091 .
[Dacquay 2017] Dacquay, L.; Flint, A.; Butcher, J.; Salem, D.; Kennedy, M.; Kaern, M.; Stintzi, A.; Baetz, K. NuA4 lysine acetyltransferase complex contributes to phospholipid homeostasis in Saccharomyces cerevisiae (2017), G3 (Bethesda), 7, 1799-1809 .
[Rouble 2018] Rouble, A.N.; Hawkins, L.J.; Storey, K.B. Roles for lysine acetyltransferases during mammalian hibernation (2018), J. Therm. Biol., 74, 71-76 .
[Vo 2020] Vo, T.T.L.; Park, J.H.; Lee, E.J.; Nguyen, Y.T.K.; Han, B.W.; Nguyen, H.T.T.; Mun, K.C.; Ha, E.; Kwon, T.K.; Kim, K.W.; Jeong, C.H.; Seo, J.H. Characterization of lysine acetyltransferase activity of recombinant human ARD1/NAA10 (2020), Molecules, 25, 588 .
[Tao 2017] Tao, Y.; Zhong, C.; Zhu, J.; Xu, S.; Ding, J. Structural and mechanistic insights into regulation of HBO1 histone acetyltransferase activity by BRPF2 (2017), Nucleic Acids Res., 45, 5707-5719 .
[Lu Vo 2017] Lu Vo, T.; Park, J.; Seo, J.; Lee, E.; Choi, H.; Bae, S.; Le, H.; An, S.; Lee, H.; Wee, H.; Kim, K. ARD1-mediated aurora kinase A acetylation promotes cell proliferation and migration (2017), Oncotarget, 8, 57216-57230 .
[Carabetta 2019] Carabetta, V.J.; Greco, T.M.; Cristea, I.M.; Dubnau, D. YfmK is an Nepsilon-lysine acetyltransferase that directly acetylates the histone-like protein HBsu in Bacillus subtilis (2019), Proc. Natl. Acad. Sci. USA, 116, 3752-3757 .
[Deng 2016] Deng, W.; Wang, C.; Zhang, Y.; Xu, Y.; Zhang, S.; Liu, Z.; Xue, Y. GPS-PAIL prediction of lysine acetyltransferase-specific modification sites from protein sequences (2016), Sci. Rep., 6, 39787 .